Relations of Homo sapiens NDUFS4 in Comparative Toxicogenomics Database, through Pathway Commons
Gene-to-gene relations here were derived automatically, often by joining two papers through a shared chemical. They need not mean that one gene acts on the other.

NDUFS4 has its state changed by AQP7 [PMID 11972053, 32406909]; AQP9 [PMID 11972053, 19341753, 32406909]; AS3MT [PMID 28537708, 32406909]; CTSL [PMID 23968587, 32406909]; GSTO1 [PMID 16930657, 32406909]; PNP [PMID 12928150, 19248796, 32406909]; SLCO1B1 [PMID 16479312, 32406909].
NDUFS4 is affected by 1-nitropyrene [PMID 29078374]; 2-(2-amino-3-methoxyphenyl)chromen-4-one [PMID 24755484]; 3-methyladenine [PMID 29078374]; 4,4'-sulfonyldiphenol [PMID 31601247]; Bisphenol B [PMID 34186270]; Selenium [PMID 19244175]; aflatoxin B1 [PMID 27153756]; aristolochic acid A [PMID 33212167]; arsenite(3-) [PMID 32406909]; bisphenol A [PMID 31601247, 33376534]; bisphenol F [PMID 34186270]; chloropicrin [PMID 26352163]; deoxynivalenol [PMID 33890134]; dicrotophos [PMID 28302478]; doxorubicin [PMID 25896364, 26873546, 29803840]; ethanol [PMID 29432896]; fulvestrant [PMID 31601247]; hydrogen peroxide [PMID 22489041]; ivermectin [PMID 32959892]; lipopolysaccharide [PMID 31059760]; ozone [PMID 35430440]; paracetamol [PMID 31059760]; perfluorooctanoic acid [PMID 26879310]; pyrroloquinoline quinone [PMID 24755484, 26276080, 27108097]; rotenone [PMID 18191903, 23186747, 24755484, 26276080, 27108097].
NDUFS4 is affected by sarin [PMID 19522546]; sodium arsenite [PMID 22714537]; taurine [PMID 29078374]; valproic acid [PMID 29154799].
NDUFS4 is in a complex with G3BP1.